Relations of Homo sapiens RBM39 in Comparative Toxicogenomics Database, through Pathway Commons
This database curates links between chemicals and genes. Its gene-to-gene pairs are inferred by rule, often only because both genes are linked to the same chemical, so the cited papers may not show a direct effect.

RBM39 has its expression controlled by INS [PMID 28628672].
RBM39 has its state changed by AQP7 [PMID 11972053, 32406909]; AQP9 [PMID 11972053, 19341753, 32406909]; AS3MT [PMID 28537708, 32406909]; CTSL [PMID 23968587, 32406909]; GSTO1 [PMID 16930657, 32406909]; PNP [PMID 12928150, 19248796, 32406909]; SLCO1B1 [PMID 16479312, 32406909].
RBM39 is affected by 2,2',4,4'-Tetrabromodiphenyl ether [PMID 31675489]; 2,3,7,8-tetrachlorodibenzodioxine [PMID 29704546]; 2,4,6-tribromophenol [PMID 31675489]; 2,4-dibromophenyl 2,4,6-tribromophenyl ether [PMID 31675489]; 3-isobutyl-1-methyl-7H-xanthine [PMID 28628672]; 4,4'-sulfonyldiphenol [PMID 28628672]; CH-223191 [PMID 29704546]; FR900359 [PMID 37730182]; N(alpha)-methyl-L-tryptophan [PMID 31054353]; Resveratrol [PMID 23557933]; Zinc deficiency [PMID 18593933]; acrolein [PMID 32699268]; acrylamide [PMID 32763439]; aflatoxin B1 [PMID 27153756]; alpha-pinene [PMID 32699268]; aristolochic acid A [PMID 33212167]; arsenite(3-) [PMID 32406909]; benzo[a]pyrene diol epoxide I [PMID 19150397]; bilirubin IXalpha [PMID 20196124]; bis(2-chloroethyl) sulfide [PMID 19845377]; bisphenol A [PMID 31675489]; caffeine [PMID 35688186]; copper(II) sulfate [PMID 19549813]; coumarin [PMID 35688186]; curcumin [PMID 17999991].
RBM39 is affected by cyclosporin A [PMID 20106945]; decabromodiphenyl ether [PMID 31675489]; dexamethasone [PMID 28628672]; dicrotophos [PMID 28302478]; diuron [PMID 21551480, 35967413]; formaldehyde [PMID 20655997]; hydrogen peroxide [PMID 21179406]; indometacin [PMID 28628672]; mercury dichloride [PMID 27188386]; methylarsonous acid [PMID 23487506]; methylmercury chloride [PMID 28001369]; ozone [PMID 32699268]; paracetamol [PMID 21420995]; phenobarbital [PMID 19159669, 23091169]; quercitrin [PMID 25193878]; quinomethionate [PMID 15387888]; ribonucleotide; sunitinib [PMID 31533062]; tetrahydropalmatine [PMID 20109541]; torcetrapib [PMID 23228038]; trichostatin A [PMID 24935251, 28542535]; valproic acid [PMID 20546886, 23179753, 25979313, 27188386]; volatile organic compound [PMID 32699268]; vorinostat [PMID 22083351, 27188386].
RBM39 is in a complex with G3BP1.